# Flucloxacillin Action Pathway (PW127487)

Organism: Clostridium perfringens (strain 13 / Type A)
Category: Drug Action

## Proteins
Penicillin-binding protein 1A

## Genes in the diagram
pbpA

## Compounds and other labels in the diagram
D-Alanine; D-Aspartic acid; Flucloxacillin; Penicillin; Peptide

## Description
Flucloxacillin is a narrow spectrum penicillin antibiotic that exerts specific activity against Gram positive organisms in skin and soft tissue infections, except those caused by methicillin resistant staphylococcus aureus (MRSA). By binding to specific penicillin-binding proteins (PBPs) located inside the bacterial cell wall, flucloxacillin inhibits the third and last stage of bacterial cell wall synthesis. Cell lysis is then mediated by bacterial cell wall autolytic enzymes such as autolysins; it is possible that flucloxacillin interferes with an autolysin inhibitor.